MNXR147431: CDP-diacylglycerol--glycerol-3-phosphate 1-phosphatidyltransferase

Reaction: CMP + H(+) + a phosphatidylglycerophosphate = sn-glycerol 3-phosphate + a CDP-diacylglycerol
Mass and charge balanced.
Compounds:
- CMP (MNXM1103302; chebi:60377), C9H12N3O8P, charge -2, SMILES NC1=NC(=O)N([C@@H]2O[C@H](COP(=O)([O-])[O-])[C@@H](O)[C@H]2O)C=C1
- H(+) (MNXM1; mnx:PROTON), H, charge 1, SMILES [H+]
- a phosphatidylglycerophosphate (MNXM740942; metacycM:L-1-PHOSPHATIDYL-GLYCEROL-P), C8H11O13P2*2, charge -3, SMILES [*]C(=O)OC[C@H](COP(=O)([O-])OC[C@@H](O)COP(=O)([O-])[O-])OC([*])=O
- sn-glycerol 3-phosphate (MNXM66; chebi:57597), C3H7O6P, charge -2, SMILES O=P([O-])([O-])OC[C@H](O)CO
- a CDP-diacylglycerol (MNXM732254; metacycM:CDPDIACYLGLYCEROL), C14H17N3O15P2*2, charge -2, SMILES [*]C(=O)OC[C@H](COP(=O)([O-])OP(=O)([O-])OC[C@H]1O[C@@H](N2C=CC(N)=NC2=O)[C@H](O)[C@@H]1O)OC([*])=O
EC numbers: 2.7.8.5 (CDP-diacylglycerol--glycerol-3-phosphate 1-phosphatidyltransferase)

The same reaction in each source database:
- MetaCyc PHOSPHAGLYPSYN-RXN: a CDP-diacylglycerol + sn-glycerol 3-phosphate => CMP + a phosphatidylglycerophosphate + H+
